iAM_Pv461: Terpenoid backbone biosynthesis
Organism: Plasmodium vivax Sal-1
2 reactions and 1 gene.
The model file names no subsystems; reactions are grouped by the subsystem or pathway that their identifiers have in BiGG, VMH, KEGG or MetaCyc, so a group may be only a fragment of its pathway.

1. Geranylgeranyltranstransferase, EC 2.5.1.81
   Geranylgeranyl diphosphate + Isopentenyl diphosphate -> All trans Pentaprenyl diphosphate + Diphosphate  (cytosol)
   Genes: PVX_003575

2. Trans pentaprenyltranstransferase, EC 2.5.1.-
   Isopentenyl diphosphate + All trans Pentaprenyl diphosphate -> All trans Hexaprenyl diphosphate + Diphosphate  (cytosol)
   Genes: PVX_003575